Caption: O-antigen glycan biosynthesis capability across Gram-negative genera. (A) Conservation of O-glycan biosynthesis genes across genera. (B) Predicted capability to synthesize O-antigen glycans across various genera: Escherichia, Salmonella, Yersinia, Klebsiella, Pseudomonas, and Shigella. The most conserved feature is the ability to synthesize UDP-N-acetylglucosamine and UDP-glucose. (C) Salmonella-specific O-glycan metabolic pathway. Abbreviations: Glc-1-P, glucose-1-phosphate; dTDP-d-Glc, dTDP-d-glucose; dTDP-l-Rha, dTDP-l-rhamnose; Fru-6-P, fructose-6-phosphate; d-Man-6-P, d-mannose-6-phosphate; d-Man-1-P, d-mannose-1-phosphate; GDP-d-Man, GDP-d-mannose; GDP-l-Fuc, GDP-l-fucose; Glc-1-P, glucose-1-phosphate; CDP-Abe, CDP-abequose; CDP-Par, CDP-paratose; CDP-Tyv, CDP-tyvelose; UdcdP-gal, undecaprenyl diphospho-galactose; dTDP-4d6dm, dTDP-4-dehydro-6-deoxy-l-mannose; ADP-rib, ADP-ribose; CDP-Glc, CDP-glucose.
Paper: Systems Biology and Pangenome of Salmonella O-Antigens. Yara Seif, et al. mBio. 2019 Jul-Aug;10(4):e01247-19. PMC6712391, F2
Pathway figure: O-antigen glycan biosynthesis capability across Gram-negative genera
